One subsystem of OptFlux repository model iAP358, a genome-scale metabolic model of an organism that the file does not name: 24 reactions.

1. xylM
   maltose ⇌ beta-maltose  (cytoplasm)

2. xylM
   lactose ⇌ beta-lactose  (cytoplasm)

3. xylM
   L-arabinose ⇌ beta-L-arabinose  (cytoplasm)

4. xylM
   D-xylose ⇌ beta-D-xylose  (cytoplasm)

5. pgmB
   beta-D-glucose 1-phosphate ⇌ beta-D-glucose 6-phosphate  (cytoplasm)

6. bglA
   H2O + 6-phospho-beta-D-glucoside-(1,4)-D-glucose → D-glucose 6-phosphate + D-glucose  (cytoplasm)

7. glk
   ATP + D-glucose → ADP + D-glucose 6-phosphate  (cytoplasm)

8. pgiA
   D-glucose 6-phosphate ⇌ D-fructose 6-phosphate  (cytoplasm)

9. pfk
   ATP + D-fructose 6-phosphate → D-fructose 1,6-bisphosphate + ADP  (cytoplasm)

10. fbp
   D-fructose 1,6-bisphosphate + H2O → D-fructose 6-phosphate + phosphate  (cytoplasm)

11. fbaA
   D-fructose 1,6-bisphosphate ⇌ glycerone phosphate + D-glyceraldehyde 3-phosphate  (cytoplasm)

12. gapB
   D-glyceraldehyde 3-phosphate + NAD(+) + phosphate ⇌ H(+) + NADH + 3-phospho-D-glyceroyl phosphate  (cytoplasm)

13. pgk
   ADP + 3-phospho-D-glyceroyl phosphate ⇌ ATP + 3-phospho-D-glycerate  (cytoplasm)

14. yrjI
   3-phospho-D-glycerate ⇌ 2-phospho-D-glycerate  (cytoplasm)

15. yjhF
   3-phospho-D-glycerate ⇌ 2-phospho-D-glycerate  (cytoplasm)

16. enoA
   2-phospho-D-glycerate ⇌ H2O + phosphoenolpyruvate  (cytoplasm)

17. enoB
   2-phospho-D-glycerate ⇌ H2O + phosphoenolpyruvate  (cytoplasm)

18. pyk
   ADP + phosphoenolpyruvate → pyruvate + ATP  (cytoplasm)

19. pmg
   3-phospho-D-glycerate ⇌ 2-phospho-D-glycerate  (cytoplasm)

20. gapA
   D-glyceraldehyde 3-phosphate + NAD(+) + phosphate ⇌ H(+) + NADH + 3-phospho-D-glyceroyl phosphate  (cytoplasm)

21. tpiA
   glycerone phosphate ⇌ D-glyceraldehyde 3-phosphate  (cytoplasm)

22. xylM
   D-glucose ⇌ beta-D-glucose  (cytoplasm)

23. bglA
   arbutin 6-phosphate + H2O → hydroquinone + beta-D-glucose 6-phosphate  (cytoplasm)

24. bglA
   H2O + salicin 6-phosphate → 2-(hydroxymethyl)phenol + beta-D-glucose 6-phosphate  (cytoplasm)

Subsystem: Glycolysis-Gluconeogenesis